Pathway: L-threonine biosynthesis
Organism: Bordetella pertussis (strain Tohama I / ATCC BAA-589 / NCTC 13251)

Class: Amino-acid biosynthesis

Sub-pathway: L-threonine from L-aspartate
Step 2 of 5: Aspartate-semialdehyde dehydrogenase, gene asd (BP1484), UniProt P41399, EC 1.2.1.11
  L-aspartate 4-semialdehyde + phosphate + NADP(+) = 4-phospho-L-aspartate + NADPH + H(+) [RHEA:24284]
  Function: Catalyzes the NADPH-dependent formation of L-aspartate-semialdehyde (L-ASA) by the reductive dephosphorylation of L-aspartyl-4-phosphate.
  Evidence for the pathway: by sequence model
